L-Ascorbate (cpd00059) in ModelSEED biochemistry

formula C6H7O6, charge -1, mass 175.0; SMILES O=C1O[C@H]([C@@H](O)CO)C([O-])=C1O; InChIKey CIWBSHSKHKDKBQ-JLAZNSOCSA-M

Synonyms: (2R)-2-[(1S)-1,2-dihydroxyethyl]-4-hydroxy-5-oxo-2,5-dihydrofuran-3-olate; Ascorbate; Ascorbic acid; L-Ascorbic acid; L-ascorbate (vitamin C); L-ascorbate acid; L-ascorbate(1-); L-ascorbic acid

KEGG C00072; MetaCyc ASCORBATE; ChEBI 38290; BiGG ascb__L

Formed in:
- NADH + 3 H+ + 2 Ascorbate radical => NAD + 2 L-Ascorbate (rxn00071, EC 1.6.5.4)
- 2 Cytochrome c3+ + L-Galactono-1,4-lactone <=> L-Ascorbate + H+ + 2 Cytochrome c2+ (rxn00443, EC 1.3.2.3)
- O2 + L-Galactono-1,4-lactone => H2O2 + L-Ascorbate + H+ (rxn00445, EC 1.3.3.12)
- 2 H+ + Ascorbate radical => L-Ascorbate (rxn00447, EC 1.14.-.-)
- 2 GSH + Dehydroascorbate <=> L-Ascorbate + H+ + Oxidized glutathione (rxn00821, EC 1.8.5.1)
- 3 H+ + 2 Ascorbate radical => L-Ascorbate + Dehydroascorbate (rxn02280, EC 1.11.1.11)
- L-Ascorbate [inside] <=> L-Ascorbate [outside] (rxn08159)
- Dehydroascorbate + TSH <=> L-Ascorbate + H+ + TSST (rxn12048)
- L-Ascorbate [outside] + H+ [outside] <=> L-Ascorbate [inside] + H+ [inside] (rxn13811)
- H2O + 2-phospho-L-ascorbate => Phosphate + L-Ascorbate + H+ (rxn17401, EC 3.1.3.-)
- L-Galactono-1,4-lactone + 2 Cytochromes-C-Oxidized <=> L-Ascorbate + 3 H+ + 2 Cytochromes-C-Reduced (rxn19746, EC 1.3.2.3)
- NADPH + Dehydroascorbate <=> NADP + L-Ascorbate (rxn21280)
- L-Galactono-1,4-lactone + Acceptor <=> L-Ascorbate + H+ + Donor-H2 (rxn21440)
- Thiocyanate + ascorbigen => L-Ascorbate + indol-3-ylmethylisothiocyanate (rxn22530)
- O2 + L-Gulonolactone => H2O2 + L-Ascorbate + H+ (rxn23445, EC 1.1.3.8)
- NADPH + 3 H+ + 2 Ascorbate radical => NADP + 2 L-Ascorbate (rxn23859, EC 1.6.5.-, 1.6.5.4)
- Acceptor + L-sorbosone 1,4-lactone <=> L-Ascorbate + H+ + Donor-H2 (rxn25143)
- L-xylo-hex-3-ulono-1,4-lactone <=> L-Ascorbate + H+ (rxn25147)
- L-Gulonolactone => L-Ascorbate + 3 H+ (rxn26758)
- L-Galactono-1,4-lactone + 2 Cytochromes-C <=> L-Ascorbate + 2 Cytochromes-C-Reduced (rxn30675)
- Dehydroascorbate => H2O2 + L-Ascorbate (rxn30721)
- 2 Ascorbate radical => H2O2 + 2 L-Ascorbate (rxn30819)
- Ascorbate radical => O2 + L-Ascorbate (rxn30820)
- NADH [inside] + 3 H+ [inside] + 2 Ascorbate radical [outside] => NAD [inside] + 2 L-Ascorbate [outside] (rxn31204, EC 1.6.5.4)
- NADH + H+ + Ascorbate radical => NAD + L-Ascorbate (rxn31387)
- Cytochrome c3+ + L-Galactono-1,4-lactone <=> L-Ascorbate + 2 H+ + Cytochrome c2+ (rxn31398)
- L-Galactono-1,4-lactone + 2 Cytochromes-C-Oxidized <=> L-Ascorbate + 2 H+ + 2 Cytochrome c2+ (rxn32129, EC 1.3.2.3)
- H2O + Zeaxanthin => L-Ascorbate + H+ + Antheraxanthin (rxn40893)
- H2O + (-)-Norephedrine => O2 + L-Ascorbate + H+ + Dextroamphetamine (rxn41241, EC 1.14.17.1)
- ADP + H+ => ATP + L-Ascorbate (rxn41572)
- 2 H2O => H2O2 + L-Ascorbate + H+ (rxn42898, EC 1.11.1.11)
- H2O + Diatoxanthin => L-Ascorbate + H+ + Diadinoxanthin (rxn42949, EC 1.23.5.-)
- H2O + Octopamine => O2 + L-Ascorbate + H+ + Tyramine (rxn43003, EC 1.14.17.-)
- 2 H+ + Ascorbate radical + e- <=> L-Ascorbate (rxn43062)
- H2O + Dopaxanthin => O2 + L-Ascorbate + H+ + Portulacaxanthin II (rxn43607)
- H2O + 4-hydroxynorephedrine => O2 + L-Ascorbate + H+ + 4-hydroxyamphetamine (rxn44131)
- L-Gulonolactone + 2 Cytochromes-C-Oxidized <=> L-Ascorbate + 3 H+ + 2 Cytochromes-C-Reduced (rxn44140)
- Phosphate + H+ => PPi + L-Ascorbate (rxn44142)
- NADPH => NADP + L-Ascorbate (rxn44240)
- H2O + Arterenol => O2 + L-Ascorbate + H+ + Dopamine (rxn44513)
- Acetate + H+ => L-Ascorbate + Acetylphosphate (rxn45224)
- 2 H2O + Zeaxanthin => 2 L-Ascorbate + 2 H+ + Violaxanthin (rxn45706, EC 1.23.5.1)
- 2 H2O + CO2 + HCN + Ethylene => O2 + L-Ascorbate + H+ + 1-Aminocyclopropane-1-carboxylate (rxn47518, EC 1.14.17.4)
- H2O + Antheraxanthin => L-Ascorbate + H+ + Violaxanthin (rxn47736)
- L-Galactono-1,4-lactone + 2 Fe(III)-[cytochrome c] <=> L-Ascorbate + 3 H+ + 2 Fe(II)-[cytochrome c] (rxn48929)
- L-xylo-hex-3-ulonolactone <=> L-Ascorbate + H+ (rxn48973)
- 2 GSH + L-dehydroascorbate <=> L-Ascorbate + H+ + Oxidized glutathione (rxn49624)
- 3 H+ + 2 Ascorbate radical => L-Ascorbate + L-dehydroascorbate (rxn49942)
- L-Gulonolactone + 2 Fe(III)-[cytochrome c] <=> L-Ascorbate + 3 H+ + 2 Fe(II)-[cytochrome c] (rxn52429)
- L-Ascorbate [inside] + Ascorbate radical [outside] <=> L-Ascorbate [outside] + Ascorbate radical [inside] (rxn56104)
- 2 H+ [inside] + Ascorbate radical [inside] + Cu(I) [outside] => Cu2+ [outside] + L-Ascorbate [inside] (rxn56135)
- L-Ascorbate [outside] + 2 Na+ [outside] <=> L-Ascorbate [inside] + 2 Na+ [inside] (rxn56807)
- Ascorbate radical [inside] + e- [outside] <=> L-Ascorbate [inside] (rxn59225)
Consumed in:
- O2 + 2 L-Ascorbate + 2 H+ => 2 H2O + 2 Dehydroascorbate (rxn00028, EC 1.10.3.3)
- H2O2 + L-Ascorbate + H+ => 2 H2O + Dehydroascorbate (rxn00444, EC 1.11.1.11)
- H2O + O2 + L-Ascorbate => 2 H+ + Oxalate + Threonate (rxn00448, EC 1.13.11.13)
- L-Ascorbate + H+ <=> L-xylo-Hexulonolactone (rxn00449, EC 1.1.3.8)
- O2 + L-Ascorbate + H+ + Dopamine => H2O + Dehydroascorbate + Arterenol (rxn01839, EC 1.14.17.1)
- L-Ascorbate => 3-keto-L-gulonate-6-phosphate (rxn04929)
- L-Ascorbate + H+ + Violaxanthin <=> H2O + Dehydroascorbate + Antheraxanthin (rxn04962, EC 1.10.99.3)
- L-Ascorbate + H+ + Antheraxanthin <=> H2O + Dehydroascorbate + Zeaxanthin (rxn04963, EC 1.10.99.3)
- O2 + L-Ascorbate + H+ + 1-Aminocyclopropane-1-carboxylate => 2 H2O + CO2 + HCN + Dehydroascorbate + Ethylene (rxn04992, EC 1.14.17.4)
- L-Ascorbate + Ferricytochrome b5 <=> Ascorbate radical + Ferrocytochrome b5 (rxn06324, EC 1.10.2.1)
- O2 + L-Ascorbate + H+ + Peptidylglycine <=> H2O + Dehydroascorbate + Peptidyl(2-hydroxyglycine) (rxn06524, EC 1.14.17.3)
- L-Ascorbate + Protein N-pros-phosphohistidine <=> Protein histidine + L-Ascorbate 6-phosphate (rxn07486, EC 2.7.1.69)
- L-Ascorbate + H+ + 2 Cytochrome c3+ <=> 2 Cytochrome c2+ + Dehydroascorbate (rxn07494, EC 1.3.2.3)
- L-Ascorbate [outside] + Phosphoenolpyruvate [inside] => Pyruvate [inside] + L-Ascorbate 6-phosphate [inside] (rxn08158)
- 2 L-Ascorbate + A <=> 2 Ascorbate radical + AH2 (rxn14195, EC 1.14.-.-)
- H2O2 + 2 L-Ascorbate => 2 H2O + 2 H+ + 2 Ascorbate radical (rxn16382, EC 1.11.1.11)
- L-Ascorbate + Fe+3 <=> 2 H+ + Ascorbate radical + Fe+2 (rxn16587, EC 1.16.5.1)
- L-Ascorbate + FERRICYTOCHROME-B5 <=> 2 H+ + Ascorbate radical + FERROCYTOCHROME-B5 (rxn16998, EC 1.10.2.1)
- PPi + L-Ascorbate <=> Phosphate + 2-phospho-L-ascorbate (rxn19205, EC 2.7.1.-)
- L-Ascorbate + Acetylphosphate <=> Acetate + 2-phospho-L-ascorbate (rxn19206, EC 2.7.1.-)
- ATP + L-Ascorbate <=> ADP + 2-phospho-L-ascorbate (rxn19207, EC 2.7.1.-)
- O2 + L-Ascorbate + Protein-Glycines <=> H2O + Dehydroascorbate + CPD-8528 (rxn20516, EC 1.14.17.3)
- L-Ascorbate + H+ + Acceptor <=> Ascorbate radical + Donor-H2 (rxn21281)
- H2O + L-Ascorbate <=> L-Sorbosonate (rxn22394)
- L-Ascorbate + 2 Cytochromes-C-Oxidized <=> H+ + Dehydroascorbate + 2 Cytochromes-C-Reduced (rxn23225)
- 2 L-Ascorbate + 2 H+ + Violaxanthin <=> 2 H2O + 2 Dehydroascorbate + Zeaxanthin (rxn23449, EC 1.10.99.3)
- O2 + 4 L-Ascorbate => 2 H2O + 4 H+ + 4 Ascorbate radical (rxn23860, EC 1.10.3.3)
- O2 + L-Ascorbate + H+ + Portulacaxanthin II => H2O + Dehydroascorbate + Dopaxanthin (rxn24959, EC 1.14.18.-)
- L-Ascorbate + H+ + indole-3-carbinol => H2O + ascorbigen (rxn27082)
- L-Ascorbate [inside] + Fe+3 [outside] <=> 2 H+ [inside] + Ascorbate radical [inside] + Fe+2 [outside] (rxn27371, EC 1.16.5.1, 7.2.1.d)
- O2 + L-Ascorbate + 1-Aminocyclopropane-1-carboxylate <=> CO2 + HCN + Dehydroascorbate + Ethylene (rxn30664)
- O2 + 2 L-Ascorbate <=> 2 Dehydroascorbate (rxn30720)
- H2O2 [inside] + L-Ascorbate [outside] + H+ [inside] => 2 H2O [inside] + Dehydroascorbate [outside] (rxn31205, EC 1.11.1.11)
- O2 + L-Ascorbate + 3 H+ => 2 H2O + Dehydroascorbate (rxn31384)
- H2O2 + L-Ascorbate => H2O + 2 H+ + Dehydroascorbate (rxn31399)
- L-Ascorbate + Cytochrome c3+ <=> Cytochrome c2+ + Dehydroascorbate (rxn31523)
- O2 + L-Ascorbate + 2 H+ => 2 H2O + Ascorbate radical (rxn32278, EC 1.10.3.3)
- L-Ascorbate + 2 Cytochromes-C-Oxidized <=> 2 H+ + 2 Cytochrome c2+ + Dehydroascorbate (rxn33348, EC 1.3.2.3)
- O2 + 2 L-Ascorbate => 2 H2O + 2 Ascorbate radical (rxn38371, EC 1.10.3.3)
- L-Ascorbate + 2 Cytochromes-C-Oxidized <=> H+ + 2 Cytochromes-C-Reduced (rxn41636)
- 2 L-Ascorbate + 2 H+ + Acceptor <=> 2 Ascorbate radical + Donor-H2 (rxn42533)
- L-Ascorbate [outside] + H+ [inside] + PTSH-PHOSPHORYLATED [inside] <=> L-Ascorbate 6-phosphate [inside] + Protein-Histidines [inside] (rxn44919, EC 2.7.1.194)
- L-Ascorbate + H+ => 2 GSH + Dehydroascorbate (rxn45528, EC 1.8.5.1)
- L-Ascorbate + 2 H+ + indole-3-carbinonium ion => ascorbigen (rxn46016)
- L-Ascorbate + H+ => 2 Ascorbate radical (rxn46957)
- O2 + L-Ascorbate + Peptide-C-terminal-Glycines <=> H2O + CPD-8528 (rxn47761, EC 1.14.17.3)
- O2 + 2 L-Ascorbate + 2 H+ => 2 H2O + 2 L-dehydroascorbate (rxn48846)
- L-Ascorbate + H+ + Violaxanthin <=> H2O + Antheraxanthin + L-dehydroascorbate (rxn48981)
- L-Ascorbate + 2 Fe(III)-[cytochrome c] <=> 2 H+ + L-dehydroascorbate + 2 Fe(II)-[cytochrome c] (rxn49016)
- O2 + 2 L-Ascorbate + Dopamine => H2O + 2 H+ + Arterenol + 2 Ascorbate radical (rxn49258)
- O2 + 2 L-Ascorbate + a [peptide]-C-terminal glycine <=> H2O + 2 Ascorbate radical + a [peptide]-C-terminal (2S)-2-hydroxyglycine (rxn49412)
- L-Ascorbate + H+ + Antheraxanthin <=> H2O + Zeaxanthin + L-dehydroascorbate (rxn49433)
- H2O2 + L-Ascorbate + H+ => 2 H2O + L-dehydroascorbate (rxn49521)
- O2 + L-Ascorbate + H+ + 1-Aminocyclopropane-1-carboxylate => 2 H2O + CO2 + HCN + Ethylene + L-dehydroascorbate (rxn49558)
- 2 L-Ascorbate + 2 H+ + Violaxanthin <=> 2 H2O + Zeaxanthin + 2 L-dehydroascorbate (rxn50070)
- L-Ascorbate [outside] + N(pros)-phospho-L-histidyl-[protein] [inside] <=> L-ascorbate 6-phosphate [inside] + L-histidyl-[protein] [inside] (rxn51546)
- O2 + L-Ascorbate + H+ + Tyramine => H2O + Octopamine + L-dehydroascorbate (rxn54227)
- O2 + 2 L-Ascorbate + N-dodecanoylglycine => H2O + 2 H+ + 2 Ascorbate radical + N-dodecanoyl-(2S)-hydroxyglycine (rxn54491)
- O2 + 2 L-Ascorbate + N-tetradecanoylglycine => H2O + 2 H+ + 2 Ascorbate radical + N-tetradecanoyl-(2S)-hydroxyglycine (rxn54492)
- O2 + 2 L-Ascorbate + N-(9Z,12Z,15Z)-octadecatrienoylglycine => H2O + 2 H+ + 2 Ascorbate radical + N-(9Z,12Z,15Z)-octadecatrienoyl-(2S)-hydroxyglycine (rxn54493)
- O2 + 2 L-Ascorbate + N-(9Z-octadecenoyl)glycine => H2O + 2 H+ + 2 Ascorbate radical + N-(9Z-octadecenoyl)-(2S)-hydroxyglycine (rxn54505)
- O2 + 2 L-Ascorbate + N-decanoylglycine => H2O + 2 H+ + 2 Ascorbate radical + N-decanoyl-(2S)-hydroxyglycine (rxn54507)
- O2 + 2 L-Ascorbate + N-octanoylglycine => H2O + 2 H+ + 2 Ascorbate radical + N-octanoyl-(2S)-hydroxyglycine (rxn54508)
- O2 + 2 L-Ascorbate + an N-acylglycine <=> H2O + H+ + 2 Ascorbate radical + an N-acyl-(2S)-hydroxyglycine (rxn54640)
- O2 + L-Ascorbate + a 5-methyl-2'-deoxycytidine in DNA <=> CO2 + Glyoxalate + a (8S,9S)-5-glyceryl-2'-deoxycytidine in DNA (rxn54805)
- O2 + L-Ascorbate + a 5-methyl-2'-deoxycytidine in DNA <=> CO2 + Glyoxalate + a (8S,9R)-5-glyceryl-2'-deoxycytidine in DNA (rxn54806)
- 2 L-Ascorbate + NAD-P-OR-NOP <=> 3 H+ + 2 Ascorbate radical + NADH-P-OR-NOP (rxn57087)
- O2 + 2 L-Ascorbate + Dextroamphetamine => H2O + 2 H+ + 2 Ascorbate radical + (-)-Norephedrine (rxn57966)
- 2 O2 + 2-Oxoglutarate + L-Ascorbate + Fumitremorgin B <=> H2O + CO2 + Succinate + Verruculogen (rxn59867)
- O2 + 2-Oxoglutarate + L-Ascorbate + preandiloid C <=> H2O + CO2 + Succinate + andiconin (rxn60116)
- O2 + 2 L-Ascorbate + 4-hydroxyamphetamine => H2O + 2 H+ + 2 Ascorbate radical + 4-hydroxynorephedrine (rxn60480)
- O2 + 2 L-Ascorbate + Peptide-C-terminal-Glycines <=> H2O + 2 H+ + 2 Ascorbate radical + CPD-8528 (rxn60496)
- L-Ascorbate + Acceptor <=> Donor-H2 (rxn60519)